MNXR182601: Pyruvate decarboxylase

Reaction: formaldehyde + CO2 = H(+) + glyoxylate
Mass and charge balanced.
Compounds:
- formaldehyde (MNXM1364673; chebi:16842), CH2O, charge 0, SMILES [H]C([H])=O
- CO2 (MNXM13; chebi:16526), CO2, charge 0, SMILES O=C=O
- H(+) (MNXM1; mnx:PROTON), H, charge 1, SMILES [H+]
- glyoxylate (MNXM69; chebi:36655), C2HO3, charge -1, SMILES O=CC(=O)[O-]
EC numbers: 4.1.1.1 (pyruvate decarboxylase)

The same reaction in each source database:
- ModelSEED rxn38911 (Pyruvate decarboxylase; PYRUVATE-DECARBOXYLASE-RXN.m.chlamyexp.FORMALDEHYDE_GLYOX; Pyruvic decarboxylase; alpha-carboxylase; alpha-ketoacid carboxylase): Glyoxalate + H+ = CO2 + Formaldehyde
